EC 3.2.1.117: amygdalin beta-glucosidase

Class: Hydrolases (EC 3.-.-.-) > Glycosylases (EC 3.2.-.-) > Glycosidases, i.e. enzymes hydrolyzing O- and S-glycosyl compounds (EC 3.2.1.-)
Reaction catalysed:
- (R)-amygdalin + H2O = (R)-prunasin + D-glucose
Rhea reactions: (R)-amygdalin + H2O = (R)-prunasin + D-glucose (RHEA:14177)
Comments:
- Highly specific; does not act on prunasin, linamarin, gentiobiose or cellobiose (cf. EC 3.2.1.21).

Swiss-Prot proteins (4 in 1 organisms):
- Prunus serotina (Black cherry): P29259, P29260, P29261, P29262
